One lipid class (a kind of N-acetyl-beta-D-galactosaminyl-(1->4)-[N-acetyl-alpha-neuraminosyl-(2->3)]-beta-D-galactosyl-(1->3)-N-acetyl-beta-D-galactosaminyl-(1->4)-[alpha-N-glycoloylneuraminosyl-(2->3)]-beta-D-galactosyl-(1->4)-beta-D-glucosyl-(11')-ceramide(2-)), from SwissLipids.
SMILES: [C@@]1(O[C@H]2[C@H]([C@H](O[C@H]([C@@H]2O)O[C@@H]3[C@H](O[C@@H](OC[C@@H]([C@@H](CCCCCCCCCCCCCCCCC)O)NC(=O)*)[C@@H]([C@H]3O)O)CO)CO)O[C@H]4[C@@H]([C@H]([C@@H](O)[C@H](O4)CO)O[C@@H]5O[C@@H]([C@@H]([C@@H]([C@H]5O)O[C@]6(O[C@]([C@@H]([C@H](C6)O)NC(C)=O)([C@@H]([C@@H](CO)O)O)[H])C([O-])=O)O[C@H]7[C@@H]([C@H]([C@@H](O)[C@H](O7)CO)O)NC(C)=O)CO)NC(C)=O)(O[C@]([C@H](NC(=O)CO)[C@H](C1)O)([C@@H]([C@H](O)CO)O)[H])C([O-])=O

Name of this entry: Ganglioside GalNAc-GD1a(NeuAc/NeuGc)(d20:0).